Reaction: L-proline (MNXM114) = H2O (WATER)
Not balanced or not checked.
Compounds:
- L-proline (MNXM114; chebi:60039), C5H9NO2, charge 0, SMILES O=C([O-])[C@@H]1CCC[NH2+]1
- H2O (WATER; mnx:WATER), H2O, charge 0, SMILES [H]O[H]

The same reaction in each source database:
- ModelSEED: H2O = L-Proline

Names: R00135; prolyl aminopeptidase
EC numbers: 3.4.11.5 (prolyl aminopeptidase)
Source identifiers: ModelSEED rxn05776
MetaNetX MNXR135029
